Text mining of the figure suggests these Homo sapiens genes: SMAD2, SMAD3, SMAD7, SMAD4, EGF, EGFR, MTOR, PTEN, TERT, CTNNB1, HIF1A, TERC, APC
Text mining of the figure suggests these Mus musculus genes: Smad2, Smad3, Smad7, Smad4, Egf, Egfr, Mtor, Pten, Tert, Ctnnb1, Hif1a, Terc, Apc

Caption: Graphical presentation of the various cellular cascades implicated in hTERT expression, telomerase activity, and telomere length. During transcription of hTERT gene, positive regulation is exerted via the PI3K/AKT/mTOR, the RAS/RAF/MEK/ERK 1/2, and the JAK/STAT pathways primarily on hTERT’s promoter. Another step of positive regulation is found during the translation and post translation phase of hTERT mRNA since the RAS/RAF/MEK/ERK pathway is described to regulate hTERT mRNA translation, while the PI3K/AKT/mTOR pathway seems to be involved post-translationally via direct phosphorylation of hTERT by AKT and HIF-1α. RAS, rat sarcoma; RAF, rapidly accelerated fibrosarcoma; MEK also known as MAP2K, MAPKK, mitogen-activated protein kinase kinase; ERK, also known as MAPK, extracellular signal-regulated kinase; PI3K, phosphatidylinositol 3-kinase; PKB, also known as Akt, protein kinase B; Mtor, mechanistic target of rapamycin kinase; HIF-1α, hypoxia-inducible factor-1α. Created with BioRender.com.
Paper: Novel Prognostic Biomarkers in Metastatic and Locally Advanced Colorectal Cancer: Micronuclei Frequency and Telomerase Activity in Peripheral Blood Lymphocytes. Taxiarchis Konstantinos Nikolouzakis, et al. Front Oncol. 2021;11:683605. PMC8274420, F4
Pathway figure: Novel Prognostic Biomarkers in Metastatic and Locally Advanced Colorectal Cancer: Micronuclei Frequency and Telomerase Activity in Peripheral Blood Lymphocytes
